# DNASE2 mutation
KEGG variant 1777v1, Homo sapiens
Type: Loss of function
Gene: DNASE2  deoxyribonuclease-2-alpha precursor

## Variations
* mutations; OmimVar: 126350

## Networks
* CGAS-STING signaling (nt06520)

## Diseases
* Autoinflammatory-pancytopenia syndrome (H02608)

## References
* Motwani M et al. DNA sensing by the cGAS-STING pathway in health and disease. Nat Rev Genet 20:657-674 (2019) doi:10.1038/s41576-019-0151-1
